Isopentenyl diphosphate biosynthesis via DXP pathway in Bacillus anthracis (strain A0248)

Class: Isoprenoid biosynthesis

Sub-pathway: isopentenyl diphosphate from 1-deoxy-D-xylulose 5-phosphate
Step 3 of 6: 4-diphosphocytidyl-2-C-methyl-D-erythritol kinase, gene ispE (BAA_0054), UniProt C3P9J0, EC 2.7.1.148
  4-CDP-2-C-methyl-D-erythritol + ATP = 4-CDP-2-C-methyl-D-erythritol 2-phosphate + ADP + H(+) [RHEA:18437]
  Evidence for the pathway: by sequence model
Step 4 of 6: 2-C-methyl-D-erythritol 2,4-cyclodiphosphate synthase, gene ispF (BAA_0102), UniProt C3P9N2, EC 4.6.1.12
  4-CDP-2-C-methyl-D-erythritol 2-phosphate = 2-C-methyl-D-erythritol 2,4-cyclic diphosphate + CMP [RHEA:23864]
  Cofactors: a divalent metal cation
  Evidence for the pathway: by sequence model
Step 5 of 6: 4-hydroxy-3-methylbut-2-en-1-yl diphosphate synthase (flavodoxin), gene ispG (BAA_4522), UniProt C3P8I5, EC 1.17.7.3
  (2E)-4-hydroxy-3-methylbut-2-enyl diphosphate + oxidized [flavodoxin] + H2O + 2 H(+) = 2-C-methyl-D-erythritol 2,4-cyclic diphosphate + reduced [flavodoxin] [RHEA:43604]
  Cofactors: [4Fe-4S] cluster
  Evidence for the pathway: by sequence model
Step 6 of 6: 4-hydroxy-3-methylbut-2-enyl diphosphate reductase, gene ispH (BAA_4532), UniProt C3P8J4, EC 1.17.7.4
  isopentenyl diphosphate + 2 oxidized [2Fe-2S]-[ferredoxin] + H2O = (2E)-4-hydroxy-3-methylbut-2-enyl diphosphate + 2 reduced [2Fe-2S]-[ferredoxin] + 2 H(+) [RHEA:24488]
  dimethylallyl diphosphate + 2 oxidized [2Fe-2S]-[ferredoxin] + H2O = (2E)-4-hydroxy-3-methylbut-2-enyl diphosphate + 2 reduced [2Fe-2S]-[ferredoxin] + 2 H(+) [RHEA:24825]
  Cofactors: [4Fe-4S] cluster
  Evidence for the pathway: by sequence model
